MNXR122720: 3-demethoxyubiquinol 3-hydroxylase

Reaction: 5-methoxy-2-methyl-3-(all-trans-heptaprenyl)benzene-1,4-diol (MNXM10365) + a reduced two electron carrier (MNXM36) + O2 (MNXM735438) = Acceptor (MNXM8975) + 3-demethylubiquinol-7 (MNXM9999) + H2O (WATER)
Not balanced or not checked.
Compounds:
- 5-methoxy-2-methyl-3-(all-trans-heptaprenyl)benzene-1,4-diol (MNXM10365; chebi:84530), C43H66O3, charge 0, SMILES COC1=C(O)C(C/C=C(\C)CC/C=C(\C)CC/C=C(\C)CC/C=C(\C)CC/C=C(\C)CC/C=C(\C)CCC=C(C)C)=C(C)C(O)=C1
- a reduced two electron carrier (MNXM36; metacycM:Donor-H2), H4*, charge 0, SMILES [H][*]([H])([H])[H]
- O2 (MNXM735438; chebi:15379), O2, charge 0, SMILES O=O
- Acceptor (MNXM8975; keggC:C00028)
- 3-demethylubiquinol-7 (MNXM9999; chebi:84431), C43H66O4, charge 0, SMILES COC1=C(O)C(C/C=C(\C)CC/C=C(\C)CC/C=C(\C)CC/C=C(\C)CC/C=C(\C)CC/C=C(\C)CCC=C(C)C)=C(C)C(O)=C1O
- H2O (WATER; mnx:WATER), H2O, charge 0, SMILES [H]O[H]
EC numbers: 1.14.99.60 (3-demethoxyubiquinol 3-hydroxylase)

The same reaction in each source database:
- MetaCyc RXN-9228: 6-methoxy-3-methyl-2-all-trans-heptaprenyl-1,4-benzoquinol + dioxygen + a reduced two electron carrier => 3-demethylubiquinol-7 + H2O + an oxidized electron carrier
- ModelSEED rxn43744: O2 + 6-methoxy-3-methyl-2-all-trans-heptaprenyl-1,4-benzoquinol + Donor-H2 = H2O + Acceptor + 2-heptaprenyl-3-methyl-5-hydroxy-6-methoxy-1,4-benzoquinol
